Reaction catalysed:
- 3-phosphonopyruvate + H(+) = phosphonoacetaldehyde + CO2
Rhea reactions: 3-phosphonopyruvate + H(+) = phosphonoacetaldehyde + CO2 (RHEA:20768)
Cofactors recorded on its proteins: thiamine diphosphate (2), Mg(2+) (2)
Pathways recorded on its proteins:
- Secondary metabolite biosynthesis; bialaphos biosynthesis (2)

Swiss-Prot proteins (2 in 2 organisms):
- Streptomyces hygroscopicus: bcpC (Q54271)
- Streptomyces viridochromogenes (strain DSM 40736 / JCM 4977 / BCRC 1201 / Tue 494): ppd (O86938)

This is EC 4.1.1.82, phosphonopyruvate decarboxylase.
Other names: 3-phosphonopyruvate carboxy-lyase
Class: Lyases (EC 4.-.-.-) > Carbon-carbon lyases (EC 4.1.-.-) > Carboxy-lyases (EC 4.1.1.-)
Comments:
- Catalyzes a step in the biosynthetic pathway of 2-aminoethylphosphonate, a component of the capsular polysaccharide complex of Bacteroides fragilis.
- Activated by the divalent cations Mg(2+), Ca(2+) and Mn(2+).
- Pyruvate and sulfopyruvate can also act as substrates, but more slowly.
